Organism: Methanococcus voltae

Sub-pathway: methane from methyl-coenzyme M
Step 1 of 1: Methyl-coenzyme M reductase subunit alpha, gene mcrA, UniProt P11559, EC 2.8.4.1
  coenzyme B + methyl-coenzyme M => coenzyme M-coenzyme B heterodisulfide + methane [RHEA:12532]
  Cofactors: coenzyme F430
  Location: Cytoplasm
  Function: Component of the methyl-coenzyme M reductase (MCR) I that catalyzes the reductive cleavage of methyl-coenzyme M (CoM-S-CH3 or 2-(methylthio)ethanesulfonate) using coenzyme B (CoB or 7-mercaptoheptanoylthreonine phosphate) as reductant which results in the production of methane and the mixed heterodisulfide of CoB and CoM (CoM-S-S-CoB). This is the final step in methanogenesis.
  Evidence for the pathway: by similarity
Step 1 of 1: Methyl-coenzyme M reductase subunit beta, gene mcrB, UniProt P11561, EC 2.8.4.1
  coenzyme B + methyl-coenzyme M => coenzyme M-coenzyme B heterodisulfide + methane [RHEA:12532]
  Cofactors: coenzyme F430
  Location: Cytoplasm
  Evidence for the pathway: by similarity
Step 1 of 1: Methyl-coenzyme M reductase subunit gamma, gene mcrG, UniProt P11563, EC 2.8.4.1
  coenzyme B + methyl-coenzyme M => coenzyme M-coenzyme B heterodisulfide + methane [RHEA:12532]
  Cofactors: coenzyme F430
  Location: Cytoplasm
  Evidence for the pathway: by similarity

Pathway: methyl-coenzyme M reduction (one-carbon metabolism) in Methanococcus voltae.
